Data on one enzyme class from the literature (BRENDA)
Reaction: Fe(II) + rusticyanin = Fe(III) + reduced rusticyanin

Natural substrates and products:
- direct interaction between rusticyanin and Cyc2, but no interaction between Cyc2 and c4-type cytochrome Cyc1 or c4-type cytochrome CycA1; Acidithiobacillus ferrooxidans, Acidithiobacillus ferrooxidans CCM 4253 / ATCC 23270 [Kucera 2016a]
- Fe(II) + rusticyanin -> Fe(III) + reduced rusticyanin; Acidithiobacillus ferrooxidans, Acidithiobacillus ferrooxidans CCM 4253 / ATCC 23270 [Kucera 2016a, Kucera 2016b]

Substrates and products:
- Fe(II) + rusticyanin -> Fe(III) + reduced rusticyanin; Acidithiobacillus ferrooxidans, Acidithiobacillus ferrooxidans ATCC 33020 [Blake 1994, Yarzabal 2002, Castelle 2008]
- Fe2+ + rusticyanin -> Fe3+ + reduced rusticyanin; Acidithiobacillus ferrooxidans [Appia-Ayme 1999]

Cofactors:
- cytochrome c; Acidithiobacillus ferrooxidans [Kucera 2016a, Kucera 2016b]
- heme; Acidithiobacillus ferrooxidans [Appia-Ayme 1998]
- heme (Cyc2 is a monohemic protein); Acidithiobacillus ferrooxidans [Yarzabal 2002]
- rusticyanin; Acidithiobacillus ferrooxidans [Kucera 2016b]
- rusticyanin (Rus, need for rusticyanin in the anaerobic electron transport pathway); Acidithiobacillus ferrooxidans [Kucera 2016a]

Function:
- evolution (exclusive sulfur oxidizers such as Acidithiobacillus thiooxidans and Acidithiobacillus caldus cannot oxidize S0 under anaerobic conditions. The ability to facultatively oxidize S0 with Fe3+ as the electron acceptor in oxygen-limited environments has only been demonstrated in sulfur and iron oxidizers such as Acidithiobacillus ferrooxidans, Acidithiobacillus ferridurans, Acidithiobacillus ferrivorans and Acidithiobacillus ferriphilus strains, all previously generally classified as different strains of Acidithiobacillus ferrooxidans (Group I-IV)); Acidithiobacillus ferrooxidans [Kucera 2016b]
- malfunction (by overexpression of Cyc2 in Acidithiobacillus ferrooxidans Fe2+ oxidation activity and arsenic stressed cell growth is increased); Acidithiobacillus ferrooxidans [Liu 2013]
- malfunction (cells lacking the Fe3+-reducing capacity reveal downregulation of energy metabolism proteins, which are in some cases even absent. Among the repressed and missing proteins are Cyc2, rusticyanin, heterodisulfide reductase (Hdr), thiosulfate:quinone oxidoreductase (Tqo) and sulfide:quinone reductase (Sqr)); Acidithiobacillus ferrooxidans [Kucera 2016a]
- metabolism (the enzyme is involved in the involved in the anaerobic pathway of S0 oxidation coupled with dissimilatory Fe3+ reduction. The pathway of anaerobic sulfur oxidation coupled with dissimilatory ferric iron reduction in Acidithiobacillus ferrooxidans strain CCM 4253. The main proposed mechanism involves: outer membrane protein Cyc2 (assumed to function as a terminal ferric iron reductase), periplasmic electron shuttle rusticyanin, c4-type cytochrome CycA1, the inner membrane cytochrome bc1 complex I, and the quinone pool providing connection to the sulfur metabolism machinery, consisting of heterodisulfide reductase, thiosulfate:quinone oxidoreductase and tetrathionate hydrolase. An alternative mechanism seems to involve a high potential iron-sulfur protein Hip, c4-type cytochrome CycA2 and inner membrane cytochrome bc1 complex II. Strain- or phenotype-dependent pathway variation, overview. The enzyme is involved in the anaerobic respiratory pathway, regulation of the pathway and model overview); Acidithiobacillus ferrooxidans [Kucera 2016a]
- metabolism (the main anaerobic respiratory pathway includes the cytochrome bc1 complex I, a c4-type cytochrome, rusticyanin, and Cyc2 as the terminal reductase. Analysis of Fe3+-reducing activity of Acidithiobacillus ferrooxidans strain CCM 4253 phenotypes in resting cell suspension cultures, transcriptomic and proteomic analysis and modeling of wild-type and of S0-grown subcultures that have lost the ability to reduce Fe3+, overview); Acidithiobacillus ferrooxidans [Kucera 2016b]
- physiological function (ability of Acidithiobacillus ferrooxidans to anaerobically reduce Fe3+, molecular mechanism, overview. Rusticyanin is a stable and highly abundant protein in Fe2+-grown cells, in which it represents about 5% of soluble protein, that fulfills the role of an electron transporter in the respiratory chain, even after strong reduction of its content in a cell. The terminal Fe3+ reductase might be outer membrane cytochrome Cyc2, operating in reverse mode and reducing Fe3+ to Fe2+ under anaerobic conditions); Acidithiobacillus ferrooxidans [Kucera 2016a]
- physiological function (the iron:rusticyanin oxidoreductase is the primary cellular oxidant of ferrous ions in the iron respiratory electron transport chain of Thiobacillus ferrooxidans); Acidithiobacillus ferrooxidans [Blake 1994]

Expression:
- down-regulated (quantitative 2D-PAGE proteomic analysis of a resting cell suspension of a sulfur-grown Acidithiobacillus ferrooxidans CCM 4253 subculture that has lost its iron-reducing activity reveals that 147 protein spots are downregulated relative to an iron-reducing resting cell suspension of the antecedent sulfur-oxidizing culture and 111 are upregulated. Gene cyc2 encoding the enzyme is strongly downregulated); Acidithiobacillus ferrooxidans [Kucera 2016b]

Localisation:
- membrane; Acidithiobacillus ferrooxidans [Appia-Ayme 1999, Appia-Ayme 1998]
- membrane (an outer membrane protein); Acidithiobacillus ferrooxidans [Yarzabal 2002]
- membrane (the cytochrome c Cyc2 is outer membrane-bound); Acidithiobacillus ferrooxidans [Castelle 2008]
- outer membrane; Acidithiobacillus ferrooxidans [Kucera 2016a]

Source tissue:
- cell culture (cells grown anaerobically on S0 as an electron donor and Fe3+ as an electron acceptor, gene transcript profile of gene cyc2 monitored throughout the cells' growth phases. Reduction in the abundance of Cyc2 in anaerobic cells); Acidithiobacillus ferrooxidans [Kucera 2016a]
- cell suspension culture; Acidithiobacillus ferrooxidans [Kucera 2016b]

Molecular weight:
- 19000 Da (SDS-PAGE); Acidithiobacillus ferrooxidans [Blake 1994]
- 46000 Da (SDS-PAGE); Acidithiobacillus ferrooxidans [Yarzabal 2002]
- 46000 Da (estimated from amino acid sequence); Acidithiobacillus ferrooxidans [Appia-Ayme 1998]
- 49700 Da (calculated from amino acid sequence); Acidithiobacillus ferrooxidans [Castelle 2008]
- 50000 Da (SDS-PAGE); Acidithiobacillus ferrooxidans [Castelle 2008]

Cloning:
- gene cyc2, genetic organization, quantitative real-time PCR gene expression analysis; Acidithiobacillus ferrooxidans [Kucera 2016b]
- gene cyc2, the gene is encoded in the iron oxidation system-encoding rus operon comprising genes cyc1, cyc2, coxA, coxC and rus, quantitative real-time PCR gene expression analysis in strain CCM 4253; Acidithiobacillus ferrooxidans [Kucera 2016a]
- recombinant plasmid pTCYC2 containing cyc2 gene under the control of Ptac promoter is constructed and transferred into Acidithiobacillus ferrooxidans ATCC19859; Acidithiobacillus ferrooxidans [Liu 2013]

Purification:
- partially purified by ammonium sulfate precipitation and SP-Sephadex C-25 gel filtration; Acidithiobacillus ferrooxidans [Blake 1994]

Enzyme: EC 1.16.9.1: iron:rusticyanin reductase.
Class: Oxidoreductases > Oxidizing metal ions > With a copper protein as acceptor
Synonyms: Cyc2, high molecular weight c-type cytochrome, high-molecular-mass cytochrome c, high-molecular-mass monohaem cytochrome c, high-molecular-weight cytochrome c, Hmc, iron:rusticyanin oxidoreductase
MetaCyc pathways: Fe(II) oxidation
Protein:
- Acidithiobacillus ferrooxidans, Acidithiobacillus ferrooxidans ATCC 33020 [Blake 1994, Appia-Ayme 1998, Yarzabal 2002, Castelle 2008, Liu 2013]
- cyc2 (O33823); Acidithiobacillus ferrooxidans, Acidithiobacillus ferrooxidans CCM 4253 / ATCC 23270 [Appia-Ayme 1999, Kucera 2016b]
- cyc2 (O33823) (strain CCM 4253 shows 100% identity to type strain ATCC 23270); Acidithiobacillus ferrooxidans, Acidithiobacillus ferrooxidans CCM 4253 / ATCC 23270 [Kucera 2016a]
Names used:
- Cyc2; Acidithiobacillus ferrooxidans [Appia-Ayme 1999, Appia-Ayme 1998, Yarzabal 2002, Castelle 2008, Liu 2013, Kucera 2016a]
- high molecular weight c-type cytochrome; Acidithiobacillus ferrooxidans [Castelle 2008]
- high-molecular-mass cytochrome c; Acidithiobacillus ferrooxidans [Appia-Ayme 1998]
- high-molecular-mass monohaem cytochrome c; Acidithiobacillus ferrooxidans [Appia-Ayme 1998]
- high-molecular-weight cytochrome c; Acidithiobacillus ferrooxidans [Appia-Ayme 1999, Yarzabal 2002]
- Hmc; Acidithiobacillus ferrooxidans [Appia-Ayme 1999]
- iron:rusticyanin oxidoreductase; Acidithiobacillus ferrooxidans [Blake 1994]
- outer-membrane iron oxidase; Acidithiobacillus ferrooxidans [Kucera 2016a]
- terminal Fe3+ reductase; Acidithiobacillus ferrooxidans [Kucera 2016a]
- terminal ferric iron reductase; Acidithiobacillus ferrooxidans [Kucera 2016a]

References:
[Appia-Ayme 1999] Appia-Ayme, C.; Guiliani, N.; Ratouchniak, J.; Bonnefoy, V. Characterization of an operon encoding two c-type cytochromes, an aa3-type cytochrome oxidase, and rusticyanin in Thiobacillus ferrooxidans ATCC 33020 (1999), Appl. Environ. Microbiol., 65, 4781-4787.
[Blake 1994] Blake, R.C.; Shute, E.A. Respiratory enzymes of Thiobacillus ferrooxidans. Kinetic properties of an acid-stable iron:rusticyanin oxidoreductase (1994), Biochemistry, 33, 9220-9228.
[Appia-Ayme 1998] Appia-Ayme, C.; Bengrine, A.; Cavazza, C.; Giudici-Orticoni, M.; Bruschi, M.; Chippaux, M.; Bonnefoy, V. Characterization and expression of the co-transcribed cyc1 and cyc2 genes encoding the cytochrome c4 (c552) and a high-molecular-mass cytochrome c from Thiobacillus ferrooxidans ATCC 33020 (1998), FEMS Microbiol. Lett., 167, 171-177.
[Yarzabal 2002] Yarzabal, A.; Brasseur, G.; Ratouchniak, J.; Lund, K.; Lemesle-Meunier, D.; Demoss, J.; Bonnefoy, V. The high-molecular-weight cytochrome c Cyc2 of Acidithiobacillus ferrooxidans is an outer membrane protein (2002), J. Bacteriol., 184, 313-317.
[Castelle 2008] Castelle, C.; Guiral, M.; Malarte, G.; Ledgham, F.; Leroy, G.; Brugna, M.; Giudici-Orticoni, M. A new iron-oxidizing/O2-reducing supercomplex spanning both inner and outer membranes, isolated from the extreme acidophile Acidithiobacillus ferrooxidans (2008), J. Biol. Chem., 283, 25803-25811.
[Liu 2013] Liu, W.; Lin, J.; Pang, X.; Mi, S.; Cui, S.; Lin, J. Increases of ferrous iron oxidation activity and arsenic stressed cell growth by overexpression of Cyc2 in Acidithiobacillus ferrooxidans ATCC19859 (2013), Biotechnol. Appl. Biochem., 60, 623-628.
[Kucera 2016a] Kucera, J.; Pakostova, E.; Lochman, J.; Janiczek, O.; Mandl, M. Are there multiple mechanisms of anaerobic sulfur oxidation with ferric iron in c? (2016), Res. Microbiol., 167, 357-366 .
[Kucera 2016b] Kucera, J.; Sedo, O.; Potesil, D.; Janiczek, O.; Zdrahal, Z.; Mandl, M. Comparative proteomic analysis of sulfur-oxidizing Acidithiobacillus ferrooxidans CCM 4253 cultures having lost the ability to couple anaerobic elemental sulfur oxidation with ferric iron reduction (2016), Res. Microbiol., 167, 587-594 .